MNXR164455: reaction in the MetaNetX namespace

Reaction: (+)-valencene + a reduced flavin + O2 = nootkatol + an oxidized flavin + H2O
Not balanced or not checked.
Compounds:
- (+)-valencene (MNXM3730; chebi:61700), C15H24, charge 0, SMILES C=C(C)[C@@H]1CCC2=CCC[C@@H](C)[C@]2(C)C1
- a reduced flavin (MNXM728238; chebi:62787), C12H11N4O2*, charge 0, SMILES [*]N1C2=CC(C)=C(C)C=C2NC2=C1NC(=O)NC2=O
- O2 (MNXM735438; chebi:15379), O2, charge 0, SMILES O=O
- nootkatol (MNXM64893; chebi:81378), C15H24O, charge 0, SMILES C=C(C)[C@@H]1CCC2=C[C@@H](O)C[C@@H](C)[C@]2(C)C1
- an oxidized flavin (MNXM729100; chebi:60531), C12H8N4O2*, charge -1, SMILES [*]N1C2=CC(C)=C(C)C=C2N=C2C(=O)[N-]C(=O)N=C21
- H2O (WATER; mnx:WATER), H2O, charge 0, SMILES [H]O[H]

The same reaction in each source database:
- MetaCyc RXN-19787: (+)-valencene + a reduced [NADPH-hemoprotein reductase] + dioxygen => (+)-nootkatol + an oxidized [NADPH-hemoprotein reductase] + H2O
